Ligand: Lnx2
Organism: Mus musculus
Protein name: Ligand of Numb protein X 2

Receptors in cell-cell communication lists:
Cd8a (T-cell surface glycoprotein CD8 alpha chain): listed by CellTalkDB; PMID 22045731
Cxadr (Coxsackievirus and adenovirus receptor homolog): listed by CellTalkDB; PMID 16410001